Regulon: HdiR regulon
Species: Lactococcus lactis subsp. lactis Il1403
Database: CollecTF
Regulator gene: Q9CG39

Repressed targets (1):
- L180104: site ATCAGATAAACAGAT at NC_002662.1:581586-581600, Consensus search, EMSA, Northern blot, PMID 14617183
